Herrgård2008_MetabolicNetwork_Yeast (BioModels MODEL0072364382): Folate Metabolism
Organism: Saccharomyces cerevisiae
29 reactions.

1. 4-amino-4-deoxychorismate synthase, EC 2.6.1.85
   chorismate + L-Glutamine ⇌ 4-amino-4-deoxychorismate + L-Glutamate  (cytoplasm)

2. dihydrofolate synthase, EC 6.3.2.17
   ATP + Dihydropteroate + L-Glutamate ⇌ ADP + 7,8-Dihydrofolate + H+ + Phosphate  (cytoplasm)
   Evidence: PMID 11731153

3. dihydrofolate reductase, EC 1.5.1.3
   7,8-Dihydrofolate + H+ + Nicotinamide adenine dinucleotide phosphate - reduced ⇌ Nicotinamide adenine dinucleotide phosphate + 5,6,7,8-Tetrahydrofolate  (cytoplasm)

4. formate-tetrahydrofolate ligase, EC 1.5.1.5
   ATP + Formate + 5,6,7,8-Tetrahydrofolate ⇌ 10-Formyltetrahydrofolate + ADP + Phosphate  (cytoplasm)

5. 5-Formyltetrahydrofolate:10-Formyltetrahydrofolate isomerase
   5-Formyltetrahydrofolate + ATP + H2O ⇌ 10-Formyltetrahydrofolate + ADP + H+ + Phosphate  (cytoplasm)

6. methenyltetrahydrofolate cyclohydrolase, EC 1.5.1.5
   H2O + 5,10-Methenyltetrahydrofolate ⇌ 10-Formyltetrahydrofolate + H+  (cytoplasm)

7. Tetrahydrofolate:L-glutamate gamma-ligase (ADP-forming), EC 6.3.2.17
   ATP + L-Glutamate + 5,6,7,8-Tetrahydrofolate ⇌ ADP + H+ + Phosphate + Tetrahydrofolyl-[Glu](2)  (cytoplasm)
   Evidence: PMID 10799479

8. 4-aminobenzoate synthase, EC 4.1.3.38
   4-amino-4-deoxychorismate ⇌ 4-Aminobenzoate + H+ + Pyruvate  (cytoplasm)

9. aspartate oxidase
   L-Aspartate [cytoplasm] + Flavin adenine dinucleotide oxidized [mitochondrion] ⇌ H+ [cytoplasm] + Iminoaspartate [cytoplasm] + Flavin adenine dinucleotide reduced [mitochondrion]

10. quinolinate synthase
   Dihydroxyacetone phosphate + Iminoaspartate ⇌ 2 H2O + Phosphate + Quinolinate  (cytoplasm)

11. dihydrofolate reductase, mitochondrial, EC 1.5.1.3
   7,8-Dihydrofolate + H+ + Nicotinamide adenine dinucleotide phosphate - reduced ⇌ Nicotinamide adenine dinucleotide phosphate + 5,6,7,8-Tetrahydrofolate  (mitochondrion)

12. formate-tetrahydrofolate ligase, mitochondrial, EC 1.5.1.5
   ATP + Formate + 5,6,7,8-Tetrahydrofolate ⇌ 10-Formyltetrahydrofolate + ADP + Phosphate  (mitochondrion)

13. methenyltetrahydrifikate cyclohydrolase, mitochondrial, EC 1.5.1.5
   H2O + 5,10-Methenyltetrahydrofolate ⇌ 10-Formyltetrahydrofolate + H+  (mitochondrion)

14. dihydroneopterin aldolase, EC 4.1.2.25
   Dihydroneopterin ⇌ 2-Amino-4-hydroxy-6-hydroxymethyl-7,8-dihydropteridine + Glycolaldehyde + H+  (mitochondrion)

15. dihydropteroate synthase, mitochondrial, EC 4.1.2.25
   2-Amino-4-hydroxy-6-hydroxymethyl-7,8-dihydropteridine + 4-Aminobenzoate ⇌ Dihydropteroate + H2O  (mitochondrion)

16. dihydropteroate synthase, mitochondrial, EC 4.1.2.25
   2-Amino-4-hydroxy-6-hydroxymethyl-7,8-dihydropteridine diphosphate + 4-Aminobenzoate ⇌ Dihydropteroate + Diphosphate  (mitochondrion)

17. 2-amino-4-hydroxy-6-hydroxymethyldihydropteridine diphosphokinase, mitochondrial, EC 4.1.2.25
   2-Amino-4-hydroxy-6-hydroxymethyl-7,8-dihydropteridine + ATP ⇌ 2-Amino-4-hydroxy-6-hydroxymethyl-7,8-dihydropteridine diphosphate + AMP + H+  (mitochondrion)

18. 5-formethyltetrahydrofolate cyclo-ligase, EC 6.3.3.2
   5-Formyltetrahydrofolate + ATP ⇌ ADP + 5,10-Methenyltetrahydrofolate + Phosphate  (cytoplasm)

19. methylenetetrahydrofolate dehydrogenase (NADP), EC 1.5.1.5
   5,10-Methylenetetrahydrofolate + Nicotinamide adenine dinucleotide phosphate ⇌ 5,10-Methenyltetrahydrofolate + Nicotinamide adenine dinucleotide phosphate - reduced  (cytoplasm)

20. methylenetetrahydrofolate dehydrogenase (NAD), EC 1.5.1.15
   5,10-Methylenetetrahydrofolate + Nicotinamide adenine dinucleotide ⇌ 5,10-Methenyltetrahydrofolate + Nicotinamide adenine dinucleotide - reduced  (cytoplasm)

21. GTP cyclohydrolase I, EC 3.5.4.16
   GTP + H2O ⇌ 2-Amino-4-hydroxy-6-(erythro-1,2,3-trihydroxypropyl)dihydropteridine triphosphate + Formate + H+  (cytoplasm)

22. alkaline phosphatase (Dihydroneopterin), EC 3.1.3.1
   2-Amino-4-hydroxy-6-(erythro-1,2,3-trihydroxypropyl)dihydropteridine triphosphate + 3 H2O ⇌ Dihydroneopterin + 2 H+ + 3 Phosphate  (cytoplasm)

23. Dihydroneopterin monophosphate dephosphorylase, EC 3.6.3.16
   Dihydroneopterin monophosphate + H2O ⇌ Dihydroneopterin + Phosphate  (cytoplasm)

24. Dihydroneopterin triphosphate pyrophosphatase
   2-Amino-4-hydroxy-6-(erythro-1,2,3-trihydroxypropyl)dihydropteridine triphosphate + H2O ⇌ Dihydroneopterin monophosphate + H+ + Diphosphate  (cytoplasm)

25. methylenetetrahydrofolate dehydrogenase (NADP), mitochondrial, EC 1.5.1.5
   5,10-Methylenetetrahydrofolate + Nicotinamide adenine dinucleotide phosphate ⇌ 5,10-Methenyltetrahydrofolate + Nicotinamide adenine dinucleotide phosphate - reduced  (mitochondrion)

26. 5-formethyltetrahydrofolate cyclo-ligase, mitochondrial
   5-Formyltetrahydrofolate + ATP ⇌ ADP + 5,10-Methenyltetrahydrofolate + Phosphate  (mitochondrion)

27. tetrahydrofolate aminomethyltransferase, mitochondrial, EC 1.4.4.2
   H2O + 5,10-Methenyltetrahydrofolate ⇌ 5-Formyltetrahydrofolate + H+  (mitochondrion)

28. 5,10-methylenetetrahydrofolatereductase (NADPH), EC 1.5.1.20
   2 H+ + 5,10-Methylenetetrahydrofolate + Nicotinamide adenine dinucleotide phosphate - reduced ⇌ 5-Methyltetrahydrofolate + Nicotinamide adenine dinucleotide phosphate  (cytoplasm)

29. 5,10-methylenetetrahydrofolatereductase (NADPH), EC 1.5.1.20
   2 H+ + 5,10-Methylenetetrahydrofolate + Nicotinamide adenine dinucleotide phosphate - reduced ⇌ 5-Methyltetrahydrofolate + Nicotinamide adenine dinucleotide phosphate  (cytoplasm)